Organism: Ligilactobacillus salivarius (strain UCC118) (Lactobacillus salivarius)

Sub-pathway: glycerone phosphate from L-rhamnose
Step 2 of 3: Rhamnulokinase, gene rhaB (LSL_1752), UniProt Q1WRE4, EC 2.7.1.5
  L-rhamnulose + ATP = L-rhamnulose 1-phosphate + ADP + H(+) [RHEA:20117]
  Cofactors: Mg(2+)
  Function: Involved in the catabolism of L-rhamnose (6-deoxy-L-mannose). Catalyzes the transfer of the gamma-phosphate group from ATP to the 1-hydroxyl group of L-rhamnulose to yield L-rhamnulose 1-phosphate.
  Evidence for the pathway: by sequence model

Pathway: L-rhamnose degradation (carbohydrate degradation) in Ligilactobacillus salivarius (strain UCC118) (Lactobacillus salivarius).
